MNXR165881: polyneuridine-aldehyde esterase

Reaction: polyneuridine aldehyde (MNXM1371564) + H2O (WATER) = CO2 (MNXM13) + methanol (MNXM729799) + 16-epivellosimine (MNXM732387)
Mass and charge balanced.
Compounds:
- polyneuridine aldehyde (MNXM1371564; chebi:16829), C21H22N2O3, charge 0, SMILES C/C=C1/CN2C3CC4=C(NC5=CC=CC=C54)[C@@H]2C[C@H]1[C@@]3(C=O)C(=O)OC
- H2O (WATER; mnx:WATER), H2O, charge 0, SMILES [H]O[H]
- CO2 (MNXM13; chebi:16526), CO2, charge 0, SMILES O=C=O
- methanol (MNXM729799; chebi:17790), CH4O, charge 0, SMILES [H]OC([H])([H])[H]
- 16-epivellosimine (MNXM732387; chebi:16425), C19H20N2O, charge 0, SMILES C/C=C1/CN2C3CC4=C(NC5=CC=CC=C54)[C@@H]2C[C@@H]1[C@@H]3C=O
EC numbers: 3.1.1.78 (polyneuridine-aldehyde esterase)

The same reaction in each source database:
- Rhea 17501: polyneuridine aldehyde + H2O = 16-epivellosimine + methanol + CO2
